Mrps15 (MGI:MGI:1913657)
GO-CAM causal activity model. Organism: Mus musculus.

Other statements:
- Mrps15 (located in mitochondrial ribosome) [PMID 24703694]
- Mrps15 (located in mitochondrion (part of brain)) [PMID 14651853]
- Mrps15 (located in mitochondrion (part of liver)) [PMID 14651853]
- Mrps15 (located in mitochondrion (part of metanephros)) [PMID 14651853]
- Mrps15 (located in mitochondrion) [PMID 18614015]